Possible mechanisms by which phosphorylation of PAGE4 at T51 could potentiate the transactivation of c-Jun but weaken its affinity for c-Jun
Cancer/Testis Antigen PAGE4, a Regulator of c-Jun Transactivation, Is Phosphorylated by Homeodomain-Interacting Protein Kinase 1, a Component of the Stress-Response Pathway. Steven M. Mooney, et al. Biochemistry. 2014 Mar 18;53(10):1670-1679. PMC4198062, F8

Possible mechanisms by which phosphorylation of PAGE4 at T51 could potentiate the transactivation of c-Jun but weaken its affinity for c-Jun. (A) By binding to c-Jun in its nonphosphorylated form, PAGE4 may preclude c-Jun from interacting with an unidentified partner (Factor X) that is critical for its activation of target genes. However, upon phosphorylation, PAGE4 dissociates itself or fails to associate with c-Jun and binds to Factor X, and the PAGE4/Factor-X complex can now interact with c-Jun and potentiate its transactivation of the relevant target genes. (B) Alternatively, upon phosphorylation, PAGE4 can dissociate or fail to associate itself with c-Jun and thereby facilitate a direct interaction between Factor-X and c-Jun to promote the transactivation of target genes. (C) It is also possible that phosphorylated PAGE4 facilitates the synthesis of Factor-X, which then interacts with c-Jun to facilitate the activation of c-Jun targets. TXN: transcription apparatus.

Possible Homo sapiens genes, matched automatically to the figure's text: HIPK1, PAGE4, TXN
